Pathway figure: Illustration represents the polyphenols targeting the NFKB pathway associated with Alzheimer's disease
Paper: Polyphenols Targeting NF-κB Pathway in Neurological Disorders: What We Know So Far?. Abdullah Al Mamun, et al. Int J Biol Sci. 2024;20(4). PMC10878147, F1
Text mining of the figure suggests these Homo sapiens genes: APP, TNF, NLRP3

Caption: Illustration represents the polyphenols targeting the NF-κB pathway associated with Alzheimer's disease. Inappropriate breakdown of amyloid precursor protein by beta and gamma-secretase results in the creation of amyloid-beta plaque, which in turn leads to mitochondrial malfunction and apoptosis, which ultimately results in Alzheimer's disease. Cytokines and toxins also are responsible for activating the NF-κB pathway, which ultimately results in inflammation in the nervous system and ultimately leads to Alzheimer's disease state
